SYF1 (SGD:S000002824)
Organism: Saccharomyces cerevisiae S288C
Type: Gene Ontology causal activity model

Annotated activities:
- SYF1 acts in generation of catalytic spliceosome for first transesterification step [direct assay: PMID 19617314]
Other statements:
- SYF1 (contributes to first spliceosomal transesterification activity) [curator inference: PMID 11105756]
- SYF1 (contributes to second spliceosomal transesterification activity) [curator inference: PMID 11105756]
- SYF1 (located in cytosol) [direct assay: PMID 22932476]
- SYF1 (located in nucleus) [direct assay: PMID 22932476]
- SYF1 (part of Prp19 complex) [direct assay: PMID 11842115]
- SYF1 (part of U2-type catalytic step 1 spliceosome) [direct assay: PMID 11105756]
- SYF1 (part of U2-type catalytic step 2 spliceosome) [direct assay: PMID 11105756]
- SYF1 (part of U2-type post-mRNA release spliceosomal complex) [direct assay: PMID 11105756]
- SYF1 (part of U2-type prespliceosome) [direct assay: PMID 11105756]